Type: protein
Organism: Homo sapiens

Curated causal relations that act on it:
IL1B (Interleukin-1 beta) increases the expression of [this protein] by transcriptional regulation (indirect).
  Evidence (PMID 11920402): This is supported by our finding that inflammatory cytokines such as IL-1b and TNFa increase the expres- sion of [this protein] mRNA ∼6–8-fold and increase the secretion of the mature enzyme.

TNF (Tumor necrosis factor) increases the expression of [this protein] by transcriptional regulation (indirect).
  Evidence (PMID 11920402): This is supported by our finding that inflammatory cytokines such as IL-1b and TNFa increase the expres- sion of [this protein] mRNA ∼6–8-fold and increase the secretion of the mature enzyme.

Odanacatib (chemical) down-regulates [this protein] by chemical inhibition.
  Evidence (Other; Homo sapiens; Selleck)

Regulated entity: CTSK
Identifier: P43235
Protein name: Cathepsin K